Pathway figure: a) Two pathways of N─N coupling during AOR
Paper: Catalysts for Electrochemical Oxidation of Ammonia: A Comprehensive Review of Fundamentals and Optimization Strategies. Yike Ye, et al. Adv Mater. 2025 Oct 14;38(4). PMC12810674, F12

Caption: a) Two pathways of N─N coupling during AOR. Reproduced under terms of the CC‐BY license.[ 32 ] Copyright 2023, The Authors, published by Wiley‐VCH. b) Catalytic cycle of Ru2(chp)4NH3 (chp−: 6‐chloro‐2‐hydroxypyridinate) for AOR with a key transition state following the hydrazine pathway. Reproduced with permission.[ 85 ] Copyright 2021, Springer Nature. c) A plausible catalytic cycle of Ru(II)(bda)(isoq)2 (bda: 2,2′‐bipyridyl‐6,6′‐dicarboxylate, isoq: isoquinoline) for AOR following the nitride pathway. Reproduced with permission.[ 155 ] Copyright 2019, Springer Nature
